Receptor: TNFRSF10A
Organism: Mus musculus

Ligands in cell-cell communication lists:
Tnfsf10 (Tumor necrosis factor ligand superfamily member 10): listed by Yuzwa 2016